Biosynthesis of LANII-418 in Rothia   dentocariosa M567

Organism: Rothia   dentocariosa M567 (NCBI taxon 563032)
Biosynthetic class: ribosomal, RiPP (RiPP type Lanthipeptide)
Locus: GL379574.1, positions 1-23325. Evidence linking the locus to the compound: Heterologous expression [doi:10.1002/bip.22326]; Correlation of genomic and metabolomic data [doi:10.1002/bip.22326]
Annotation: completeness complete, quality low, entry pending.

Compounds
- LANII-418: bioactivity: antibacterial; structure evidence: MS/MS [doi:10.1038/s41564-023-01524-6]

Genes, in cluster order
- HMPREF0734_00001 (EFJ76957.1): hypothetical protein
- HMPREF0734_00002 (EFJ76958.1): hypothetical protein
- HMPREF0734_00003 (EFJ76959.1): HAD hydrolase, family IIA
- HMPREF0734_00004 (EFJ76960.1): hypothetical protein
- HMPREF0734_00005 (EFJ76961.1): putative ribosomal RNA large subunit methyltransferase J
- ppnK (HMPREF0734_00006, EFJ76962.1): inorganic polyphosphate/ATP-NAD kinase. EC 2.7.1.23
- recN (HMPREF0734_00007, EFJ76963.1): DNA repair protein RecN
- pyrG (HMPREF0734_00008, EFJ76964.1): CTP synthase. EC 6.3.4.2
- HMPREF0734_00009 (EFJ76965.1): hydrolase, NUDIX family
- HMPREF0734_00010 (EFJ76966.1): site-specific recombinase, phage integrase family. predicted role: other
- dctA (HMPREF0734_00011, EFJ76967.1): aerobic C4-dicarboxylate transport protein. predicted role: transport
- soj (HMPREF0734_00012, EFJ76968.1): sporulation initiation inhibitor protein Soj. predicted role: other
- HMPREF0734_00013 (EFJ76969.1): ScpA/B protein
- scpB (HMPREF0734_00014, EFJ76970.1): segregation and condensation protein B
- HMPREF0734_00015 (EFJ76971.1): pseudouridylate synthase. predicted role: biosynthetic, additional
- HMPREF0734_00016 (EFJ76972.1): prephenate dehydrogenase. EC 1.3.1.12
- cmk (HMPREF0734_00017, EFJ76973.1): cytidylate kinase. EC 2.7.4.14
- der (HMPREF0734_00018, EFJ76974.1): ribosome biogenesis GTPase Der. predicted role: other
- HMPREF0734_00019 (EFJ76975.1): flavodoxin-like protein

References: doi:10.1002/bip.22326, doi:10.1038/s41564-023-01524-6